Type: protein
Organism: Homo sapiens

Targets:
- [this protein] destabilizes PDX1 by binding. PMID 16166097
- [this protein] is a component of DNA-PK (complex). PMID 17308091

Regulator: XRCC5
Identifier: P13010
Protein name: DNA repair protein Ku80